Organism: Mus musculus
Source: PhosphoSitePlus regulatory sites

Modified sites with a known effect (2):
- S178 phosphorylation: RPVFVSRsDQDSRRK | domain Acyltransferase | function: protein degradation; ubiquitination | PMID 21068446
- S182 phosphorylation: VSRSDQDsRRKTVEE | domain Acyltransferase | function: protein degradation; ubiquitination | PMID 21068446

Protein: Lpcat1 (lysophosphatidylcholine acyltransferase 1)
Protein type: ACETYLTRANSFERASE; Acetyltransferase; EC 2.3.1.23; EC 2.3.1.67; Endoplasmic reticulum; Membrane protein, integral
UniProt: Q3TFD2
